Pathway figure: Clavulanic acid-antipodal clavam biosynthetic pathway
Paper: Applications of Gene Replacement Technology to Streptomyces clavuligerus Strain Development for Clavulanic Acid Production. A. S. Paradkar, et al. Appl Environ Microbiol. 2001 May;67(5):2292-2297. PMC92869, F2
